NADP
Cricetulus griseus, Comparative Toxicogenomics Database, MeSH D009249

NADP affects the activity of protein:
- CBR3, CHCR1, CHCR2 (PMID 18983989)
